Pathway: 7-cyano-7-deazaguanine biosynthesis
Organism: Xanthomonas euvesicatoria pv. vesicatoria (strain 85-10) (Xanthomonas campestris pv. vesicatoria)

Class: Purine metabolism

Member: 7-cyano-7-deazaguanine synthase, gene queC (XCV3268), UniProt Q3BQG4, EC 6.3.4.20
  7-carboxy-7-carbaguanine + NH4(+) + 2 ATP => 7-cyano-7-carbaguanine + 2 AMP + 2 diphosphate + 2 H(+) [RHEA:27982]
  7-carboxy-7-carbaguanine + ATP + H(+) => 7-carboxyadenylyl-7-carbaguanine + diphosphate [RHEA:85175]
  7-carboxyadenylyl-7-carbaguanine + NH4(+) => 7-amido-7-carbaguanine + AMP + 2 H(+) [RHEA:85179]
  7-amido-7-carbaguanine + ATP => 7-iminomethyladenylyl-7-carbaguanine + diphosphate [RHEA:85183]
  7-iminomethyladenylyl-7-carbaguanine => 7-cyano-7-carbaguanine + AMP + H(+) [RHEA:85187]
  Cofactors: Zn(2+)
  Evidence for the pathway: by sequence model
